The inhibitory mechanisms of FAN on the replication of ASFV
Fangchinoline Inhibits African Swine Fever Virus Replication by Suppressing the AKT/mTOR/NF-κB Signaling Pathway in Porcine Alveolar Macrophages. Guanming Su, et al. Int J Mol Sci. 2024 Jul;25(13). PMC11241579, F7

Schematic overview of the inhibitory mechanisms of FAN on the replication of ASFV. ASFV infection activates the cellular AKT/mTOR/NF-κB signaling pathway, and FAN suppresses AKT phosphorylation and thereby inhibits ASFV replication in PAMs

Automatic matches of the figure's words to Homo sapiens gene names (unchecked): AKT1, AKT2, AKT3, MTOR, NFKBIA, NFKB1, RELA, RELB, REL, NFKB2, CD40, ARHGEF7, ASCC1, H3P40, SYT1, GORASP1, WNK1, IL1A, IL1B, TNF
